Organism: Erwinia tasmaniensis (strain DSM 17950 / CFBP 7177 / CIP 109463 / NCPPB 4357 / Et1/99)

Member: Bifunctional protein GlmU, gene glmU (ETA_34730), UniProt B2VCC9, EC 2.7.7.23, 2.3.1.157
  alpha-D-glucosamine 1-phosphate + acetyl-CoA = N-acetyl-alpha-D-glucosamine 1-phosphate + CoA + H(+) [RHEA:13725]
  N-acetyl-alpha-D-glucosamine 1-phosphate + UTP + H(+) = UDP-N-acetyl-alpha-D-glucosamine + diphosphate [RHEA:13509]
  Cofactors: Mg(2+)
  Location: Cytoplasm
  Function: Catalyzes the last two sequential reactions in the de novo biosynthetic pathway for UDP-N-acetylglucosamine (UDP-GlcNAc). The C-terminal domain catalyzes the transfer of acetyl group from acetyl coenzyme A to glucosamine-1-phosphate (GlcN-1-P) to produce N-acetylglucosamine-1-phosphate (GlcNAc-1-P), which is converted into UDP-GlcNAc by the transfer of uridine 5-monophosphate (from uridine 5-triphosphate), a reaction catalyzed by the N-terminal domain.
  Evidence for the pathway: by sequence model

Pathway: LPS lipid A biosynthesis (bacterial outer membrane biogenesis) in Erwinia tasmaniensis (strain DSM 17950 / CFBP 7177 / CIP 109463 / NCPPB 4357 / Et1/99).
